Modulation of the Nrf2-vitagene pathway by H2S
Hydrogen Sulfide and Carnosine: Modulation of Oxidative Stress and Inflammation in Kidney and Brain Axis. Vittorio Calabrese, et al. Antioxidants (Basel). 2020 Dec;9(12):1303. PMC7767317, F3

The modulation of the Nrf2-vitagene pathway by H2S. In physiological conditions, Nrf2 is bound to its inhibitor Keap1 and is restricted to the cytosol where it undergoes ubiquitination and proteasomal degradation via association with the Cul3-Rbx1-based E3/ubiquitin ligase complex. Under stress conditions, Nrf2 is released from Keap1 and is translocated into the nucleus where it binds to the phase 2 of ARE in heterodimeric combination with the Maf transcription factor in the DNA promoter region. The H2S antioxidant molecule blocks oxidative stress and NLRP3 inflammasome cascade by activating Nrf2 nuclear translocation and the transcription of cytoprotective (phase 2) vitagenes. The upregulation of the vitagene pathway such as HO-1, Hsp70, Trx, sirtuin Sirt1, NQO1, and γ-GCS improves brain health in neurological disorders. Nuclear factor-erythroid 2 p45-related factor 2 (Nrf2), Kelch-like ECH-associated protein 1 (Keap1), antioxidant response element (ARE), heme-oxygenase 1 (HO-1), heat shock protein 70 (Hsp70), thioredoxin (Trx), sirtuin 1 (Sirt1), NAD(P)H: quinone oxidoreductase 1 (NQO1), γ-glutamylcysteine synthetase (γ-GCS).

Candidate Homo sapiens genes, from OCR of the figure and alias matching: RBX1, CUL3, KEAP1, SIRT1, NLRP3, MAF
